EYA1 (eyes absent homolog 1 (Drosophila))
Signalling relations curated in SPIKE. Organism: Homo sapiens.

- Member of: EYA (family)
- Upstream: SIX1 inhibits (-) EYA1 by transcription regulation [Bricaud 2006, PMID 17035528]
- Downstream: EYA1 activates (+) FGF3 by transcription regulation [Zheng 2003, PMID 12874121]
- Interacts with: SIX2 [PMID 11734542]; PAX2 [PMID 16916509]; SIX1 [PMID 11734542, 15492887]